MNXR187065: phycoerythrobilin synthase

Reaction: 6 H(+) (MNXM1) + biliverdin IXalpha (MNXM416) + 4 Reduced-ferredoxins (MNXM681091) = 4 Oxidized-ferredoxins (MNXM588581) + (3Z)-Phycoerythrobilin (MNXM733864)
Mass and charge balanced.
Compounds:
- H(+) (MNXM1; mnx:PROTON), H, charge 1, SMILES [H+]
- biliverdin IXalpha (MNXM416; chebi:57991), C33H32N4O6, charge -2, SMILES C=CC1=C(C)/C(=C/C2=N/C(=C\C3=C(CCC(=O)[O-])C(C)=C(/C=C4\NC(=O)C(C)=C4C=C)N3)C(CCC(=O)[O-])=C2C)NC1=O
- Reduced-ferredoxins (MNXM681091; seedM:cpd28082), Fe2S2*8, charge 5, SMILES [*][*][Fe+2]1([*][*])S[Fe+3]([*][*])([*][*])S1
- Oxidized-ferredoxins (MNXM588581; seedM:cpd27757), Fe2S2*8, charge 6, SMILES [*][*][Fe+3]1([*][*])S[Fe+3]([*][*])([*][*])S1
- (3Z)-Phycoerythrobilin (MNXM733864; keggC:C05912), C33H38N4O6, charge 0, SMILES C=CC1=C(C)[C@@H](CC2=N/C(=C\C3=C(CCC(=O)O)C(C)=C(/C=C4\NC(=O)[C@H](C)\C4=C\C)N3)C(CCC(=O)O)=C2C)NC1=O
EC numbers: 1.3.7.6 (phycoerythrobilin synthase)

The same reaction in each source database:
- ModelSEED rxn46771: (3Z)-Phycoerythrobilin + 4 Oxidized-ferredoxins = 4 H+ + Biliverdin + 4 Reduced-ferredoxins
